bornyl acetate
Pelophylax nigromaculatus, Comparative Toxicogenomics Database, MeSH C071528

Effects on cell and tissue processes:
- bornyl acetate results in decreased positive regulation of neuronal action potential, in Sciatic Nerve (PMID 26038703)
